ZNF446 (zinc finger protein 446)
Signalling relations curated in SPIKE. Organism: Homo sapiens.

Interacts with: ZNF496 (Y2H) [PMID 17145710]; ZNF165 (Y2H) [PMID 17145710]; ZSCAN16 (Y2H) [PMID 17145710]; SUFU (Y2H) [PMID 17145710]; ZSCAN32 (Y2H) [PMID 17145710]; ZNF24 (Y2H) [PMID 17145710]; DGCR6L (Y2H) [PMID 17145710]; ZNF263 (Y2H) [PMID 17145710]; ZNF232 (Y2H) [PMID 17145710]; ZSCAN9 (Y2H) [PMID 17145710]